Reaction: BCCP-biotin-monomers + diphosphate + AMP = BCCP-monomers + biotin + ATP
Not balanced or not checked.

The same reaction in each source database:
- ModelSEED: ATP + BIOT + BCCP-monomers = PPi + AMP + BCCP-biotin-monomers

Names: acetyl CoA holocarboxylase synthetase; BIOTINLIG-RXN.c; Biotin holoenzyme synthetase; HCS; acetyl coenzyme A holocarboxylase synthetase; biotin-[acetyl coenzyme A carboxylase] synthetase; biotin-[acetyl-CoA carboxylase] synthetase; biotin-[acetyl-CoA-carboxylase] ligase; biotin:apo-[acetyl-CoA:carbon-dioxide ligase (ADP-forming)] ligase (AMP-forming); biotin:apocarboxylase ligase; BIOTINLIG-RXN.d; biotin--[biotin carboxyl-carrier protein] ligase
EC numbers: 6.3.4.15 (biotin--[biotin carboxyl-carrier protein] ligase)
Source identifiers: ModelSEED rxn19236, ModelSEED rxn19237
MetaNetX MNXR175333
